(R)-pantothenate biosynthesis in Carboxydothermus hydrogenoformans (strain ATCC BAA-161 / DSM 6008 / Z-2901)

Class: Cofactor biosynthesis

Sub-pathway: (R)-pantoate from 3-methyl-2-oxobutanoate
Step 1 of 2: 3-methyl-2-oxobutanoate hydroxymethyltransferase, gene panB (CHY_2377), UniProt Q3A9L0, EC 2.1.2.11
  (6R)-5,10-methylene-5,6,7,8-tetrahydrofolate + 3-methyl-2-oxobutanoate + H2O = 2-dehydropantoate + (6S)-5,6,7,8-tetrahydrofolate [RHEA:11824]
  Cofactors: Mg(2+)
  Location: Cytoplasm
  Function: Catalyzes the reversible reaction in which hydroxymethyl group from 5,10-methylenetetrahydrofolate is transferred onto alpha-ketoisovalerate to form ketopantoate.
  Evidence for the pathway: by sequence model

Sub-pathway: beta-alanine from L-aspartate
Step 1 of 1: Aspartate 1-decarboxylase, gene panD (CHY_2375), UniProt Q3A9L2, EC 4.1.1.11
  L-aspartate + H(+) = beta-alanine + CO2 [RHEA:19497]
  Cofactors: pyruvate
  Location: Cytoplasm
  Evidence for the pathway: by sequence model

Sub-pathway: (R)-pantothenate from (R)-pantoate and beta-alanine
Step 1 of 1: Pantothenate synthetase, gene panC (CHY_2376), UniProt Q3A9L1, EC 6.3.2.1
  (R)-pantoate + beta-alanine + ATP = (R)-pantothenate + AMP + diphosphate + H(+) [RHEA:10912]
  Location: Cytoplasm
  Evidence for the pathway: by sequence model
